Pathway figure: The monolignol biosynthesis pathway
Paper: Gene expression profiling and silencing reveal that monolignol biosynthesis plays a critical role in penetration defence in wheat against powdery mildew invasion. Nazmul H. Bhuiyan, et al. J Exp Bot. 2009 Feb;60(2):509-521. PMC2651457, F1

Caption: The monolignol biosynthesis pathway. The grey route is the most favoured in angiosperms. All the enzymatic reactions presented in the pathway have been demonstrated at least in vitro. Because of the variety of isoenzymes and kinetic properties, alternative routes through the metabolic pathway may exist. For reactions with a question mark, the respective enzyme is unknown. PAL, phenylalanine ammonia lyase; C3H, p-coumarate 3-hydroxylase; CAOMT, caffeic acid O-methyltransferase; F5H, ferulic acid 5-hydroxylase; 4CL, 4-hydroxycinnamoyl-CoA ligase; CCoAMT, caffeoyl-CoA O-methyltransferase; CCR, cinnamoyl-CoA reductase; CAD, cinnamyl alcohol dehydrogenase; HCT, p-hydroxycinnamoyl-CoA reductase; C4H, cinnamate 4-hydoxylase.
